# 17beta-Hydroxy-4-oxa-5alpha-androstan-3-one acetate
KEGG compound C14913

Properties
Formula: C20H30O4
Exact mass: 334.2144
Mol weight: 334.4498

Cross-references
PubChem: 17395911
ChEBI: 79438
NIKKAJI: J2.790.711C
